Kinetic measurements of one enzymatic reaction
Bacillus thermoproteolyticus: thermolysin (EC 3.4.24.27), npr (P00800). Source: Thermolysin: kinetic study with oligopeptides (PMID 4993757).
  forward direction; rate law Michaelis-Menten; pH 7, 40 °C; concentration(unknown compound) 0.0004 mg/ml, kcat/Km(Benzyloxycarbonyl-D-Ala-Gly-Leu-Ala) 3.9e+04 M^-1 s^-1, kcat 625 s^-1, concentration(Benzyloxycarbonyl-D-Ala-Gly-Leu-Ala) 0 to 0.025 M, Km(Benzyloxycarbonyl-D-Ala-Gly-Leu-Ala) 0.016 M

Reaction: H2O + Benzyloxycarbonyl-D-Ala-Gly-Leu-Ala <-> Leu-Ala + Benzyloxycarbonyl-D-Ala-Gly (SABIO-RK)
MetaNetX Reaction: MNXR132394